BDKRB1: pathway-derived functional interactions
Reactome functional interaction network. Organism: Homo sapiens.

BDKRB1 is acted on by [catalysis, shared input] CYSLTR1, CYSLTR2.
BDKRB1 is acted on by [expression control] CREB1, ETV4, JUN, POU2F1.
BDKRB1 is functionally linked, without direction, to [same complex, shared input] GNA11, GNA14, GNA15, GNAI1, GNAI2, GNAI3, GNAQ, GNAT3, GNB1, GNG10, GNG12, GNG13, GNG2, GNG3, GNG4, GNG5, GNG7, GNG8, GNGT1, GNGT2, KNG1.
BDKRB1 is inhibited by (-) [inhibition] GPSM1, GPSM3.